A compound

[Properties]
  Formula: C21H30O3
  Exact mass: 330.2195
  Mol weight: 330.46

[Reactions]
  Progesterone + 2 Reduced ferredoxin + Oxygen + 2 H+ <=> this compound + 2 Oxidized ferredoxin + H2O (R02218, EC 1.14.15.4)
  this compound + [Reduced NADPH---hemoprotein reductase] + Oxygen <=> Corticosterone + [Oxidized NADPH---hemoprotein reductase] + H2O (R03849, EC 1.14.14.16)
  21-Deoxycortisol + [Oxidized NADPH---hemoprotein reductase] + H2O <=> this compound + [Reduced NADPH---hemoprotein reductase] + Oxygen (R04852, EC 1.14.14.19)

[Pathways]
  Steroid hormone biosynthesis (map00140)
  Metabolic pathways (map01100)

[Classification]
  Lipids > ST  Sterol lipids > ST02 Steroids > ST0203 C21 steroids (gluco/mineralocorticoids, progestogins) and derivatives

The compound described above: 11beta-Hydroxyprogesterone
KEGG compound C05498
Also called: 11beta-Hydroxypregn-4-ene-3,20-dione

[Cross-references]
  CAS: 600-57-7
  PubChem: 7851
  LIPIDMAPS: LMST02030168
  NIKKAJI: J66.993H
